Tmem67 (MGI:MGI:1923928)
Organism: Mus musculus
Type: Gene Ontology causal activity model

Annotated activities:
- Tmem67 acts causally upstream of or within heart development [PMID 25807483]
- Tmem67 acts causally upstream of or within kidney development [PMID 27002738]
- Tmem67 acts causally upstream of or within determination of left/right symmetry [PMID 25807483]